L-methionine biosynthesis via de novo pathway in Prochlorococcus marinus (strain SARG / CCMP1375 / SS120)

Class: Amino-acid biosynthesis

Sub-pathway: L-homoserine from L-aspartate
Step 2 of 3: Aspartate-semialdehyde dehydrogenase, gene asd (Pro_1814), UniProt P49420, EC 1.2.1.11
  L-aspartate 4-semialdehyde + phosphate + NADP(+) = 4-phospho-L-aspartate + NADPH + H(+) [RHEA:24284]
  Evidence for the pathway: by sequence model
